EC 4.1.99.1: tryptophanase (BRENDA) (part 2 of 5)
Reaction: L-tryptophan + H2O = indole + pyruvate + NH3
KM in Escherichia coli: 0.019 mM for indole [Behbahani-Nejad 1987, Snell 1975, Watanabe 1972]; 0.06 mM for S-o-nitrophenyl-L-Cys [Behbahani-Nejad 1987]; 0.067 mM for S-benzylcysteine [Behbahani-Nejad 1987]; 0.33 mM for L-Trp [Behbahani-Nejad 1987, Fukui 1975]; 1.2 mM for beta-chloroalanine [Behbahani-Nejad 1987]; 11 mM for Cys [Behbahani-Nejad 1987, Snell 1975]; 12 mM for S-methyl-L-Cys [Behbahani-Nejad 1987]; 70 mM for pyruvate [Behbahani-Nejad 1987, Snell 1975, Watanabe 1972]; 160 mM for L-Ser (strain B/1t7-A, 37°C) [Behbahani-Nejad 1987]; 345 mM for NH4+ [Behbahani-Nejad 1987, Snell 1975, Watanabe 1972]; 0.065 mM for S-benzylcysteine (strain B/1t7-A, 25°C) [Snell 1975]; 0.11 mM for O-benzylserine (strain B/1t7-A) [Snell 1975]; 0.3 mM for L-Trp (strain B/1t7-A, 25°C) [Snell 1975]; 0.33 mM for L-Trp (strain B/1t7-A, 37°C) [Snell 1975]; 0.6 mM for alpha,beta-diaminopropionic acid (strain B/1t7-A) [Snell 1975]; 1 mM for S-ethylcysteine (strain B/1t7-A, 25°C) [Snell 1975]; 1.2 mM for beta-chloroalanine (strain B/1t7-A) [Snell 1975]; 4 mM for O-methylserine (strain B/1t7-A) [Snell 1975]; 10 mM for S-methylcysteine (strain B/1t7-A, 37°C) [Snell 1975]; 110 mM for cysteine sulfinic acid (strain B/1t7-A) [Snell 1975]; 0.34 mM for L-Trp (immobilized enzyme) [Fukui 1975]; 0.46 mM for L-Trp (renatured enzyme) [London 1974]; 0.6 mM for L-Trp (native enzyme) [London 1974]; 0.347 mM for L-Trp (pH 8, 18°C) [Gubica 2006]; 0.347 mM for L-tryptophan [Gubica 2008]; 0.1732 mM for L-Trp (in the presence of Hfq protein, in 0.1 M potassium phosphate buffer (pH 7.8), at 37°C) [hang 2009]; 0.1901 mM for L-Trp (in the absence of Hfq protein, in 0.1 M potassium phosphate buffer (pH 7.8), at 37°C) [hang 2009]; kinetics of mutant H463F, high-pressure stopped-flow measurements, overview [Phillips 2012]; pre-steady-state and steady-state kinetics of wild-type and mutant enzymes, overview [Harris 2013]; 0.0236 mM for beta-(benzimidazol-1-yl)-L-alanine (mutant H463F, pH 8.0, 25°C) [Harris 2013]; 0.15 mM for L-tryptophan (wild-type enzyme, pH 8.0, 25°C) [Harris 2013]; 0.315 mM for beta-(benzimidazol-1-yl)-L-alanine (wild-type enzyme, pH 8.0, 25°C) [Harris 2013]; Michaelis-Menten kinetics, stopped-flow kinetics, rate and equilibrium constants for pre-steady-state reaction of F464A Escherichia coli enzyme TIL with L-tryptophan [Phillips 2018]; pre-steady state kinetics and steady state kinetic study, stopped-flow measurements and stopped-flow spectra of the reaction of TIL with L-tryptophan, overview. The pH dependence of kcat/Km of Escherichia coli TIL for tryptophan exhibits 2 basic groups, with pKas of 6.0 and 7.6. The base with pKa of 7.6 is involved in the deprotonation of the alpha-carbon of substrates, and the base with pKa of 6.0 activates the indole ring of the tryptophan substrate for elimination. There is a pH-independent primary isotope effect on kcat (Dkcat = 2.5) and kcat/Km (Dkcat/Km = 2.8) for alpha-[2H]-L-tryptophan, indicating that a step (or steps) involving transfer of the alpha-proton is partially rate-limiting. The TIL reaction shows pD-independent solvent isotope effects in D2O (D2Okcat ΒΌ 3:8 and D2Okcat=Km ΒΌ 2:8), and the substrate isotope effect is reduced in D2O (Dkcat = 1.25 and Dkcat/Km = 1.82), suggesting that the steady-state solvent and substrate isotope effects are on different steps. The proton inventory for the reaction of TIL is concave downward, indicating that multiple waters are involved in the transition state of the solvent sensitive step [Phillips 2014]
kcat in Escherichia coli: 5 s-1 for S-methyl-L-Cys (pH 8.0, 25°C) [Phillips 2011]; 5.2 s-1 for S-benzyl-L-Cys (pH 8.0, 25°C) [Phillips 2011]; 6 s-1 for S-ethyl-L-Cys (pH 8.0, 25°C) [Phillips 2011]; 6.8 s-1 for L-tryptophan (pH 8.0, 25°C) [Phillips 2011]; 12.4 s-1 for beta-chloro-L-Ala (pH 8.0, 25°C) [Phillips 2011]; 44 s-1 for S-(2-nitrophenyl)-L-cysteine (pH 8.0, 25°C) [Phillips 2011]; 0.22 s-1 for beta-(benzimidazol-1-yl)-L-alanine (mutant H463F, pH 8.0, 25°C) [Harris 2013]; 4 s-1 for L-tryptophan (wild-type enzyme, pH 8.0, 25°C) [Harris 2013]; 5.6 s-1 for beta-(benzimidazol-1-yl)-L-alanine (wild-type enzyme, pH 8.0, 25°C) [Harris 2013]; 0.009 s-1 for L-tryptophan (recombinant mutant F464A, pH 7.8, 22°C) [Phillips 2018]; 0.074 s-1 for S-ethyl-L-cysteine (recombinant mutant F464A, pH 7.8, 22°C) [Phillips 2018]; 2.2 s-1 for S-(2-nitrophenyl)-L-cysteine (recombinant mutant F464A, pH 7.8, 22°C) [Phillips 2018]; 6 s-1 for L-tryptophan (recombinant wild-type enzyme, pH 7.8, 22°C) [Phillips 2018]; 6 s-1 for S-ethyl-L-cysteine (recombinant wild-type enzyme, pH 7.8, 22°C) [Phillips 2018]; 38 s-1 for S-(2-nitrophenyl)-L-cysteine (recombinant wild-type enzyme, pH 7.8, 22°C) [Phillips 2018]
kcat/KM in Escherichia coli: 0.33 mM-1 s-1 for S-methyl-L-Cys (pH 8.0, 25°C) [Phillips 2011]; 2.4 mM-1 s-1 for beta-chloro-L-Ala (pH 8.0, 25°C) [Phillips 2011]; 9 mM-1 s-1 for S-ethyl-L-Cys (pH 8.0, 25°C) [Phillips 2011]; 30 mM-1 s-1 for L-tryptophan (pH 8.0, 25°C) [Phillips 2011]; 81 mM-1 s-1 for S-benzyl-L-Cys (pH 8.0, 25°C) [Phillips 2011]; 510 mM-1 s-1 for S-(2-nitrophenyl)-L-cysteine (pH 8.0, 25°C) [Phillips 2011]; 9.3 mM-1 s-1 for beta-(benzimidazol-1-yl)-L-alanine (mutant H463F, pH 8.0, 25°C) [Harris 2013]; 18.67 mM-1 s-1 for beta-(benzimidazol-1-yl)-L-alanine (wild-type enzyme, pH 8.0, 25°C) [Harris 2013]; 27 mM-1 s-1 for L-tryptophan (wild-type enzyme, pH 8.0, 25°C) [Harris 2013]; 0.067 mM-1 s-1 for L-tryptophan (recombinant mutant F464A, pH 7.8, 22°C) [Phillips 2018]; 0.672 mM-1 s-1 for S-ethyl-L-cysteine (recombinant mutant F464A, pH 7.8, 22°C) [Phillips 2018]; 9 mM-1 s-1 for S-ethyl-L-cysteine (recombinant wild-type enzyme, pH 7.8, 22°C) [Phillips 2018]; 30 mM-1 s-1 for L-tryptophan (recombinant wild-type enzyme, pH 7.8, 22°C) [Phillips 2018]; 170 mM-1 s-1 for S-(2-nitrophenyl)-L-cysteine (recombinant mutant F464A, pH 7.8, 22°C) [Phillips 2018]; 500 mM-1 s-1 for S-(2-nitrophenyl)-L-cysteine (recombinant wild-type enzyme, pH 7.8, 22°C) [Phillips 2018]
Specific activity in Escherichia coli: 50 µmol/min/mg [Behbahani-Nejad 1987]; 23.5 µmol/min/mg [Kawasaki 1995]; 0.508 µmol/min/mg (cell extract from strain MG1655H, harvested at OD600 of 0.8, at 37°C) [hang 2009]; 0.747 µmol/min/mg (cell extract from strain MG1655, harvested at OD600 of 0.4, at 37°C) [hang 2009]; 0.774 µmol/min/mg (cell extract from strain MG1406, harvested at OD600 of 0.4, at 37°C) [hang 2009]; 0.808 µmol/min/mg (cell extract from strain MG1655H, harvested at OD600 of 0.4, at 37°C) [hang 2009]; 0.818 µmol/min/mg (cell extract from strain MG1655, harvested at OD600 of 0.8, at 37°C) [hang 2009]; 1.475 µmol/min/mg (cell extract from strain MG1406, harvested at OD600 of 0.8, at 37°C) [hang 2009]; 34 µmol/min/mg (substrate S-(o-nitrophenyl)-L-cysteine, pH 8.0, 25°C) [Phillips 2011]
Function in Escherichia coli: physiological function (Hfq protein associates with tryptophanase under relatively higher extracellular indole levels, suggesting this is a feedback control of indole production) [hang 2009]; metabolism (tryptophanase is an initial enzyme for the degradation of L-tryptophan and 5-hydroxytryptophan in Escherichia coli) [Hara 2013]; physiological function (tryptophan indole lyase produces indole from L-tryptophan, indole is a signaling molecule in bacteria, affecting biofilm formation, pathogenicity and antibiotic resistance) [Harris 2013]; metabolism (indole production requires TnaB responsible for exogenous L-tryptophan import) [Li 2013]; evolution (residue Phe464 in Escherichia coli TIL is homologous to Phe459 in Proteus vulgaris TIL) [Phillips 2018]; physiological function (tryptophanase is a bacterial enzyme involved in the degradation of tryptophan to indole, pyruvate and ammonia, which are compounds that are essential for bacterial survival. Tryptophanase is often overexpressed in stressed cultures) [Rety 2015]; evolution (enzyme Trpase is classified as beta-eliminating lyase) [Kogan 2015]; the conformation of all holo subunits is the same in both crystal forms. The structures suggest that Trpase is flexible in the apoform. Its conformation partially closes upon binding of PLP. The closed conformation might correspond to the enzyme in its active state with both cofactor and substrate bound in a similar way as in tyrosine phenol-lyase [Kogan 2015]; physiological function (the metabolic enzyme tryptophanase (TPase) is able to convert an odorless substrate like S-methyl-L-cysteine or L-tryptophan into the odorous products methyl mercaptan or indole) [Xu 2014]; evolution (the carbon-carbon lyases, tryptophan indole lyase (TIL) and tyrosine phenol-lyase (TPL, EC 4.1.99.2) are bacterial enzymes which catalyze the reversible elimination of indole and phenol from L-tryptophan and L-tyrosine, respectively. These pyridoxal 5'-phosphate-dependent enzymes show high sequence homology (about 40% identity) and both form homotetrameric structures. Pre-steady state kinetics with TPL and TIL show rapid formation of external aldimine intermediates, followed by deprotonation to give quinonoid intermediates absorbing at about 500 nm. The active sites of TIL and TPL are highly conserved with the exceptions of these residues: Arg381(TPL)/Ile396 (TIL), Thr124 (TPL)/Asp137 (TIL), and Phe448 (TPL)/His463 (TIL). The conserved tyrosine, Tyr71 (TPL)/Tyr74 (TIL) is essential for elimination activity with both enzymes, and likely plays a role as a proton donor to the leaving group. A unique feature of TIL and TPL is another strictly conserved lysine immediately preceding the pyridoxal 5'-phosphate-binding lysine, and hydrogen bonded to a water molecule bound to the monovalent cation. The mechanisms of TPL and TIL require both substrate strain and acid/base catalysis, and substrate strain is probably responsible for the very high substrate specificity of TPL and TIL. Both enzymes require a monovalent cation, either K+, NH4+, Rb+ or Cs+ for activity, with Na+ and Li+ giving little or no activity. The active site residues involved in PLP binding are highly conserved for both TIL and TPL. Sequence comparisons) [Phillips 2014]
Function in Escherichia coli: the conserved Phe449 in TPL locates within 3 A of the substrate aromatic ring in the closed conformation [Phillips 2014]; malfunction a truncated TnaA protein containing only domains D1 and D3 (D1D3) localizes to the cell pole. Mutations affecting the D1D3-to-D1D3 interface do not affect polar localization of D1D3 but do delay assembly of wild-type TnaA foci. In contrast, alterations to the D1D3-to-D2 domain interface produce diffuse localization of the D1D3 variant but do not affect the wild-type protein. Altering several surface-exposed residues decreases TnaA activity, implying that tetramer assembly may depend on interactions involving these sites. Changing any of three amino acids at the base of a loop near the catalytic pocket decreases TnaA activity and causes it to form elongated ovoid foci in vivo, indicating that the alterations affect focus formation and may regulate how frequently tryptophan reaches the active site. Mutant phenotypes, detailed overview [Li 2015]; determination of residues that affect assembly and localization of TnaA foci, overview [Li 2015]; physiological function the Escherichia coli enzyme tryptophanase (TnaA) converts tryptophan to indole, which triggers physiological changes and regulates interactions between bacteria and their mammalian hosts. Tryptophanase production is induced by external tryptophan, but the activity of TnaA is also regulated by other mechanisms. TnaA activity is regulated by subcellular localization and by a loop-associated occlusion of its active site, formation of TnaA foci might regulate TnaA function. Model of post-translational regulation of TnaA activity by focus formation, overview Escherichia coli [Li 2015]
Expression in Escherichia coli: up-regulated (the tryptophase operon expression is induced by L-tryptophan) [Yang 2009]; up-regulated (tryptophanase is upregulated in the noninvasive ibeR deletion mutant BR2) [Chi 2009]; up-regulated (the endogenous oxidative stress in ibpAB cells leads to increased expression of tryptophanase) [Kuczynska-Wisnik 2010]; up-regulated (tryptophanase is often overexpressed in stressed cultures, e.g. under alkaline stress) [Rety 2015]
Source tissue in Escherichia coli: tryptophanase is often overexpressed in stressed cultures [Rety 2015]; the enzyme accumulates as a spherical inclusion (focus) at midcell or at one pole. The D1D3 domain is sufficient for polar localization [Li 2015]
Variants in Escherichia coli: W330F (as in wild type, upon cooling to 2°C, inactivation and dissociation of tetramer to dimer occurs, spectrofluorometry data) [Erez 2002]; transposon insertion in tnaA gene is associated with a decrease in both A549 cells adherence and biofilm formation by Escherichia coli [Di Martino 2002]; H463F (the rate constant for quinonoid intermediate formation from L-Trp is about 10fold lower for H463F Trpase than for wild-type Trpase, but the rate constant for reaction of L-Met is similar for H463F Trpase and wild-type Trpase) [Phillips 2005]; C298S (the mutant displays reduced activity, subsequent to incubation at 2°C, the mutant Trpase loses about 90% of its activity) [Kogan 2009]; W330F (the mutant displays reduced activity, subsequent to incubation at 2°C, the mutant Trpase loses about 90% of its activity) [Kogan 2009]; Y74F (the mutant displays reduced activity, the Y74F mutant has low activity at 25°C and its residual activity is further reduced by cooling) [Kogan 2009]; tnaA gene disruption of tryptophanase in Escherichia coli strain BL21(DE3) to prevent L-tryptophan and 5-hydroxy-L-tryptophan degradation for enhanced whole cell synthesis of 5-hydroxy-L-tryptophan using modified L-phenylalanine 4-hydroxylase, PAH-L101Y-W180F, from Chromobacterium violaceum in Escherichia coli, overview [Hara 2013]; H463F (site-directed mutagenesis, the mutant shows very low activity for elimination of indole but is still competent to form a quinonoid intermediate from L-tryptophan, pH dependence of quinonoid intermediate formation, overview) [Phillips 2012]; H463F (site-directed mutagenesis, the mutant shows very low activity for elimination of indole but is still competent to form a quinonoid intermediate from L-tryptophan, it shows high activity with substrate beta-(benzimidazol-1-yl)-L-alanine) [Harris 2013]; construction of tnaA deletion and insertion mutant strains, overview [Li 2013]; synthesis of L-tryptophan from L-cysteine, pyridoxal 5'-phosphate, and indole by the recombinant enzyme expressed in Escherichia coli strain BL21(DE3), co-reaction with Pseudomonas sp. TS1138 cells that convert DL-2-amino-delta2-thiazoline-4-carboxylic acid to L-cysteine [Du 2012]; F464A (site-directed mutagenesis, the mutation results in a 500fold decrease in kcat/Km for L-tryptophan, with less effect on the reaction of other nonphysiological elimination substrates. The mutation has no effect on the formation of quinonoid intermediates) [Phillips 2018]; analysis (the metabolic enzyme tryptophanase (TPase) is used for biosensor construction, TPase is biotinylated so that it can be coupled with a molecular recognition element, such as an antibody, to develop an ELISA-like assay. This method is used for the detection of an antibody present in nM concentrations by the human nose. TPase can also be combined with the enzyme pyridoxal kinase (PKase) for use in a coupled assay to detect adenosine 5'-triphosphate (ATP). When ATP is present in the low mM concentration range, the coupled enzymatic system generates an odor that is easily detectable by the human nose. Biotinylated TPase can be combined with various biotinlabeled molecular recognition elements, thereby enabling a broad range of applications for this odor-based reporting system) [Xu 2014]
Variants in Escherichia coli: H463F (site-directed mutagenesis, the mutation results in a 103fold decrease in tryptophan elimination activity and in a 1000fold decrease in tryptophan elimination activity and loss of the pKa of 6.0 in the pH dependence of kcat/Km, suggesting that His463 is that base. In contrast, kcat is pH-independent, demonstrating that only the correctly protonated form of the enzyme binds the substrate, and the enzyme-substrate complex does not undergo protonation) [Phillips 2014]; C352A/Q353A/Q354A site-directed mutagenesis, the mutation delays TnaA focus disassembly in stationary phase [Li 2015]; D363A/K366A site-directed mutagenesis, the mutation does neither affect the enzyme localization nor the enzyme activity [Li 2015]; D404A site-directed mutagenesis, the mutation does neither affect the enzyme localization nor the enzyme activity [Li 2015]; D42A/S43A/E44A/D45A site-directed mutagenesis, the mutation delays TnaA focus disassembly in stationary phase [Li 2015]; D49A/T52A/D53A/S54A site-directed mutagenesis, the mutation delays TnaA focus disassembly in stationary phase [Li 2015]; E17A/K20A/R21A site-directed mutagenesis, the mutation does neither affect the enzyme localization nor the enzyme activity [Li 2015]; E346A/E347A site-directed mutagenesis, the mutation does neither affect the enzyme localization nor the enzyme activity [Li 2015]; E384A/K387A/R392A site-directed mutagenesis, the mutation delays TnaA focus disassembly in stationary phase [Li 2015]; E416A site-directed mutagenesis, the mutation alters TnaA focus formation during exponential growth [Li 2015]; E416A/R419A site-directed mutagenesis, the mutation alters TnaA focus formation during exponential growth [Li 2015]; E437A/K440A/H441A site-directed mutagenesis, the mutation does neither affect the enzyme localization nor the enzyme activity [Li 2015]; E9A/R12A/R14A site-directed mutagenesis, the mutation alters TnaA focus formation during exponential growth [Li 2015]; E9A/R12A/R14A site-directed mutagenesis, the mutation delays TnaA focus disassembly in stationary phase [Li 2015]; H370A/D374A/Q375A site-directed mutagenesis, the mutation does neither affect the enzyme localization nor the enzyme activity [Li 2015]; K115A site-directed mutagenesis, the mutation does neither affect the enzyme localization nor the enzyme activity [Li 2015]; K156A site-directed mutagenesis, the mutation does neither affect the enzyme localization nor the enzyme activity [Li 2015]; K239A site-directed mutagenesis, the mutation does neither affect the enzyme localization nor the enzyme activity [Li 2015]
Variants in Escherichia coli: K270A site-directed mutagenesis, the mutation delays TnaA focus disassembly in stationary phase [Li 2015]; K33A/S34A site-directed mutagenesis, the mutation does neither affect the enzyme localization nor the enzyme activity [Li 2015]; K406A/K409A/Q410A site-directed mutagenesis, the mutation does neither affect the enzyme localization nor the enzyme activity [Li 2015]; K443A/E444A/N445A/N448A site-directed mutagenesis, the mutation does neither affect the enzyme localization nor the enzyme activity [Li 2015]; K450A site-directed mutagenesis, the mutation does neither affect the enzyme localization nor the enzyme activity [Li 2015]; K459A site-directed mutagenesis, the mutation does neither affect the enzyme localization nor the enzyme activity [Li 2015]; K467A/K469A/E470A site-directed mutagenesis, the mutation does neither affect the enzyme localization nor the enzyme activity [Li 2015]; K5A site-directed mutagenesis, the mutation does neither affect the enzyme localization nor the enzyme activity [Li 2015]; K5A/K115A/K156A/K239A/K450A/K459A site-directed mutagenesis, the mutation does neither affect the enzyme localization nor the enzyme activity [Li 2015]; construction of 42 TnaA variants: 6 truncated forms and 36 missense mutants in which different combinations of 83 surface-exposed residues are converted to alanine. A truncated TnaA protein containing only domains D1 and D3 (D1D3) localized to the pole. Mutations affecting the D1D3-to-D1D3 interface do not affect polar localization of D1D3 but do delay assembly of wild-type TnaA foci. In contrast, alterations to the D1D3-to-D2 domain interface produce diffuse localization of the D1D3 variant but do not affect the wild-type protein. Altering several surface-exposed residues decreases TnaA activity, implying that tetramer assembly may depend on interactions involving these sites. Changing any of three amino acids at the base of a loop near the catalytic pocket decreases TnaA activity and causes it to form elongated ovoid foci in vivo, indicating that the alterations affect focus formation and may regulate how frequently tryptophan reaches the active site. Mutant phenotypes, detailed overview [Li 2015]; N327A/D329A site-directed mutagenesis, the mutation does neither affect the enzyme localization nor the enzyme activity [Li 2015]; Q339A/Y340A/D343A site-directed mutagenesis, the mutation does neither affect the enzyme localization nor the enzyme activity [Li 2015]; Q429A/T430A/H431A/D433A site-directed mutagenesis, the mutation alters TnaA focus formation during exponential growth [Li 2015]
Variants in Escherichia coli: R27A/E28A/E29A site-directed mutagenesis, the mutation delays TnaA focus disassembly in stationary phase [Li 2015]; R403A site-directed mutagenesis, the mutation does neither affect the enzyme localization nor the enzyme activity [Li 2015]; R462A site-directed mutagenesis, the mutation alters TnaA focus formation during exponential growth [Li 2015]; R462A/H463A/T465A site-directed mutagenesis, the mutation alters TnaA focus formation during exponential growth [Li 2015]; S398A site-directed mutagenesis, the mutation alters TnaA focus formation during exponential growth [Li 2015]; S398A site-directed mutagenesis, the mutation delays TnaA focus disassembly in stationary phase [Li 2015]; S398A/R403A/D404A site-directed mutagenesis, the mutation alters TnaA focus formation during exponential growth [Li 2015]; S398A/R403A/D404A site-directed mutagenesis, the mutation delays TnaA focus disassembly in stationary phase [Li 2015]; T23A/R24A/Y26A site-directed mutagenesis, the mutation does neither affect the enzyme localization nor the enzyme activity [Li 2015]; T426A/Y427A/T428A site-directed mutagenesis, the mutation alters TnaA focus formation during exponential growth [Li 2015]; T453A/T455A/Y456A/E457A site-directed mutagenesis, the mutation delays TnaA focus disassembly in stationary phase [Li 2015]; T465A site-directed mutagenesis, the mutation does neither affect the enzyme localization nor the enzyme activity [Li 2015]; T60A/Q61A/S62A/Q64A site-directed mutagenesis, the mutation alters TnaA focus formation during exponential growth [Li 2015]; T60A/Q61A/S62A/Q64A site-directed mutagenesis, the mutation delays TnaA focus disassembly in stationary phase [Li 2015]
Subunits in Escherichia coli: tetramer (4 * ?) [Behbahani-Nejad 1987, Snell 1975]; the dimeric form is not active [Snell 1975]; tetramer (4 * 55000, SDS-PAGE) [Simard 1975c]; tetramer (4 * 57000, equilibrium sedimentation in 6 M guanidine hydrochloride) [London 1972]; upon cooling to 2°C, inactivation and dissociation of tetramer to dimer occurs, spectrofluorometry data [Erez 2002]; tetramer (spectrofluorometry) [Erez 2002]; dimer (inactive, formed upon cold incubation or purification) [Ku 2006]; tetramer (4 * 52000) [Ku 2006, Almog 2008]; tetramer (4 * 52800) [Tsesin 2007]; dimer (inactive dimer formed upon cold incubation, process reversible) [Almog 2008]; tetramer (x-ray crystallography) [Kogan 2009]; x * 52500, SDS-PAGE [Shimada 2011]; x * 52000, wild-type enzyme, SDS-PAGE [Harris 2013]; homotetramer (4 * 52800, SDS-PAGE) [Rety 2015]; peptide mass-fingerprinting of purified recombinant enzyme, mass spectrometry [Rety 2015]; of the two subunits in the asymmetric unit, one is found in the holoform, while the other appears to be in the apoform in a wide-open conformation with two sulfate ions bound in the vicinity of the active site. Enzyme Trpase is flexible in the apoform [Kogan 2015]; tetramer [Xu 2014, Phillips 2014]; tetramer enzyme TnaA probably dimerizes before assembling into the functional tetramer [Li 2015]
Molecular weight in Escherichia coli: 220000 Da [Behbahani-Nejad 1987]; 220000 Da (strain B/1t7-A) [Snell 1975]; 55000 Da (4 * 55000, SDS-PAGE) [Simard 1975c]; 57000 Da (4 * 57000, equilibrium sedimentation in 6 M guanidine hydrochloride) [London 1972]; 223000 Da (strain K-12, equilibrium sedimentation) [London 1972]; 52000 Da (4 * 52000) [Ku 2006, Almog 2008]; 52800 Da (4 * 52800) [Tsesin 2007]; 50000 Da (tryptophanase subunit, SDS-PAGE) [hang 2009]; 50000 Da (mass spectrometry) [Kuczynska-Wisnik 2010]; 52500 Da (x * 52500, SDS-PAGE) [Shimada 2011]; 52000 Da (x * 52000, wild-type enzyme, SDS-PAGE) [Harris 2013]
pH optimum in Escherichia coli: 7.2-8.8 (strain B/1t7-A) [Snell 1975]; 7.5-9 (immobilized enzyme) [Fukui 1975]; 8-10 (soluble enzyme) [Fukui 1975]; 8.5 (degradation of Trp) [Watanabe 1972]; 9 (synthesis of Trp) [Watanabe 1972]; 8 (assay at) [Gubica 2008, Phillips 2012, Harris 2013, Do 2014]; 7.5 (assay at) [Hara 2013]; 7.8 (assay at) [Phillips 2018, Rety 2015]
pH range in Escherichia coli: 6.5-9.5 (pH dependence of quinonoid intermediate formation, overview) [Phillips 2012]
Temperature optimum in Escherichia coli: above 50°C, with S-(2-nitrophenyl)-L-cysteine [Phillips 2011]; 22 °C (assay at room temperature) [Phillips 2012, Phillips 2018]; 25 °C (assay at) [Harris 2013, Do 2014]; 22 °C (assay at) [Rety 2015]
pI in Escherichia coli: 6.2 (calculated from the deduced amino acid sequence) [Ku 2006]
Thermal stability in Escherichia coli: 5 °C (stable in presence of K+, gradual loss of activity in absence of K+) [Honda 1986]; immobilized enzyme shows higher thermal stability [Fukui 1975]; 55 °C (10 min, soluble enzyme is stable up to) [Fukui 1975]; 60 °C (10 min, immobilized enzyme is stable up to) [Fukui 1975]; 55 °C (10 min, holoenzyme, stable) [Raibaud 1973]; 55 °C (10 min, apoenzyme, about 90% loss of activity) [Raibaud 1973]; 60 °C (10 min, holoenzyme, about 15% loss of activity) [Raibaud 1973]; 63 °C (10 min, holoenzyme, about 45% loss of activity) [Raibaud 1973]; 65 °C (10 min, holoenzyme, about 95% loss of activity) [Raibaud 1973]; mutant strain ts6 with an enzyme with higher thermostability [Taylor 1978]; 55 °C (10 min, stable up to) [Kawasaki 1995]; 60 °C [Kawasaki 1995]; 2 °C (upon cooling to 2°C, inactivation and dissociation of teramer to dimer occurs, spectrofluorometry data) [Erez 2002]; inactivation of the enzyme at low temperatures due to dissociation of the active tetramer into dimers upon cold incubation [Ku 2006]; 2 °C (reversible inactivation followed by a dissociation into dimers) [Almog 2008]; 2 °C (subsequent to incubation at 2°C, wild type Trpase loses about 35% of its activity followed by dissociation into dimers. Complete dissociation/inactivation occurs after incubation for 20 h at 2°C and association/reactivation occurs upon warming for few hours) [Kogan 2009]; about 80% activity at 50°C after 2 hours, about 20% activity after incubation at 0°C for 3 hours [Phillips 2011]
Stability in Escherichia coli: immobilized enzyme shows higher thermal stability and resistance to a denaturing agent such as guanidine-HCl than the soluble enzyme [Fukui 1975]; when used repeatedly in a batch system or continously in a flow system in the absence of added pyridoxal 5'-phosphate, immobilized holo-tryptophanase gradually loses its original activity, pyridoxal 5'-phosphate restores its initial activity [Fukui 1975]; rapid inactivation by visible light irradiation in presence of pyridoxal 5'-phosphate. Photoinactivation follows pseudo-first-order kinetics [Nihira 1979]; activity decreases at pressures above 50 MPa, and by 100 MPa is less than 10% of the activity at 1 bar, initial increase in activity with pressure, reaching a maximum of about 140% at 30 MPa. [Phillips 2011]
Storage in Escherichia coli: stored as a suspension under nitrogen in 0.1 M potassium phosphate, pH 8.0, 0.2 mM dithiothreitol, 1 mM EDTA, and 2 M (NH4)2SO4 [Behbahani-Nejad 1987]

References:
[Behbahani-Nejad 1987] Behbahani-Nejad, I.; Dye, J.L.; Suelter, C.H. Tryptophanase from Escherichia coli B/1t7-A (1987), Methods Enzymol., 142, 414-422.
[Honda 1986] Honda, T.; Tokushige, M. Effects of temperature and monovalent cations on activity and quaternary structure of tryptophanase (1986), J. Biochem., 100, 679-685.
[Snell 1975] Snell, E.E. Tryptophanase: structure, catalytic activities, and mechanism of action (1975), Adv. Enzymol. Relat. Areas Mol. Biol., 42, 287-333.
[Simard 1975c] Simard, C.; Mardini, A.; Bordeleau, L.M. Physical and chemical properties of tryptophenases of five species of Enterobacteriaceae (1975), Can. J. Microbiol., 21, 828-833.
[Fukui 1975] Fukui, S.; Ikeda, S.; Fujimura, M. Comparative studies on the properties of tryptophanase and tyrosine phenol-lyase immobilized directly on Sepharose or by use of Sepharose-bound pyridoxal 5 -phosphate (1975), Eur. J. Biochem., 51, 155-164.
[London 1974] London, J.; Skrzynia, C.; Goldberg, M.E. Renaturation of Escherichia coli tryptophanase after exposure to 8 M urea. Evidence for the existence of nucleation centers (1974), Eur. J. Biochem., 47, 409-415.
[Raibaud 1973] Raibaud, O.; Goldberg, M.E. The tryptophanase from Escherichia coli K-12. II. Comparison of the thermal stabilities of apo-, holo-, and hybrid enzymes (1973), J. Biol. Chem., 248, 3451-3455.
[Watanabe 1972] Watanabe, T.; Snell, E.E. Reversibility of the tryptophanase reaction: synthesis of tryptophan from indole, pyruvate, and ammonia (1972), Proc. Natl. Acad. Sci. USA, 69, 1086-1090.
[London 1972] London, J.; Goldberg, M.E. The tryptophanase from Escherichia coli K-12. I. Purification, physical properties, and quaternary structure (1972), J. Biol. Chem., 247, 1566-1570.
[Nihira 1979] Nihira, T.; Toraya, T.; Fukui, S. Pyridoxal-5 -phosphate-sensitized photoinactivation of tryptophanase and evidence for essential histidyl residues in the active sites (1979), Eur. J. Biochem., 101, 341-347.
[Taylor 1978] Taylor, H.V.; Yudkin, M.D. Synthesis of tryptophanase in Escherichia coli: isolation and characterization of a structural-gene mutant and two regulatory mutants (1978), Mol. Gen. Genet., 165, 95-102.
[Kawasaki 1995] Kawasaki, K.; Yokota, A.; Tomita, F. Enzymatic synthesis of L-tryptophan by Enterobacter aerogenes tryptophanase highly expressed in Escherichia coli, and some properties of the purified enzyme (1995), Biosci. Biotechnol. Biochem., 59, 1938-1943.
[Erez 2002] Erez, T.; Gdalevsky, G.Y.; Hariharan, C.; Pines, D.; Pines, E.; Phillips, R.S.; Cohen-Luria, R.; Parola, A.H. Cold-induced enzyme inactivation: how does cooling lead to pyridoxal phosphate-aldimine bond cleavage in tryptophanase? (2002), Biochim. Biophys. Acta, 1594, 335-340.
[Di Martino 2002] Di Martino, P.; Merieau, A.; Phillips, R.; Orange, N.; Hulen, C. Isolation of an Escherichia coil strain mutant unable to form biofilm on polystyrene and to adhere to human pneumocyte cells: involvement of tryptophanase (2002), Can. J. Microbiol., 48, 132-137.
[Phillips 2005] Phillips, R.S.; Holtermann, G. Differential effects of temperature and hydrostatic pressure on the formation of quinonoid intermediates from L-Trp and L-Met by H463F mutant Escherichia coli tryptophan indole-lyase (2005), Biochemistry, 44, 14289-14297.
[Ku 2006] Ku, S.Y.; Yip, P.; Howell, P.L. Structure of Escherichia coli tryptophanase (2006), Acta Crystallogr. Sect. D, 62, 814-823.
[Tsesin 2007] Tsesin, N.; Kogan, A.; Gdalevsky, G.Y.; Himanen, J.P.; Cohen-Luria, R.; Parola, A.H.; Goldgur, Y.; Almog, O. The structure of apo tryptophanase from Escherichia coli reveals a wide-open conformation (2007), Acta Crystallogr. Sect. D, D63, 969-974.
[Almog 2008] Almog, O.; Kogan, A.; de Leeuw, M.; Gdalevsky, G.Y.; Cohen-Luria, R.; Parola, A.H. Structural insights into cold inactivation of tryptophanase and cold adaptation degrees of subtilisin S41: Minireview (2008), Biopolymers, 89, 354-359.
[Gubica 2006] Gubica, T.; Boroda, E.; Temeriusz, A.; Kanska, M. Effects of native and permethylated cyclodextrins on the catalytic activity of L-tryptophan indole lyase (2006), J. Inclusion Phenom. Macrocyclic Chem., 54, 283-288.
[Gubica 2008] Gubica, T.; Winnicka, E.; Temeriusz, A.; Kanska, M. The influence of selected O-alkyl derivatives of cyclodextrins on the enzymatic decomposition of l-tryptophan by l-tryptophan indole-lyase (2008), Carbohydr. Res., 344, 304-130.
[Yang 2009] Yang, R.; Cruz-Vera, L.R.; Yanofsky, C. 23S rRNA nucleotides in the peptidyl transferase center are essential for tryptophanase operon induction (2009), J. Bacteriol., 191, 3445-3450.
[hang 2009] hang, Y.; Hong, G. Evidences of Hfq associates with tryptophanase and affects extracellular indole levels (2009), Acta Biochim. Biophys. Sin., 41, 709-717.
[Kogan 2009] Kogan, A.; Gdalevsky, G.Y.; Cohen-Luria, R.; Goldgur, Y.; Phillips, R.S.; Parola, A.H.; Almog, O. Conformational changes and loose packing promote E. coli tryptophanase cold lability (2009), BMC Struct. Biol., 9, 65.
[Chi 2009] Chi, F.; Wang, Y.; Gallaher, T.K.; Wu, C.H.; Jong, A.; Huang, S.H. Identification of IbeR as a stationary-phase regulator in meningitic Escherichia coli K1 that carries a loss-of-function mutation in rpoS (2009), J. Biomed. Biotechnol., 2009, 520283.
[Kuczynska-Wisnik 2010] Kuczynska-Wisnik, D.; Matuszewska, E.; Laskowska, E. Escherichia coli heat-shock proteins IbpA and IbpB affect biofilm formation by influencing the level of extracellular indole (2010), Microbiology, 156, 148-157.
[Phillips 2011] Phillips, R.S.; Ghaffari, R.; Dinh, P.; Lima, S.; Bartlett, D. Properties of tryptophan indole-lyase from a piezophilic bacterium, Photobacterium profundum SS9 (2011), Arch. Biochem. Biophys., 506, 35-41.
[Shimada 2011] Shimada, A.; Ozaki, H.; Saito, T.; Fujii, N. Reaction pathway of tryptophanase-catalyzed L-tryptophan synthesis from D-serine (2011), J. Chromatogr. B, 879, 3289-3295.
[Hara 2013] Hara, R.; Kino, K. Enhanced synthesis of 5-hydroxy-L-tryptophan through tetrahydropterin regeneration (2013), AMB Express, 3, 70.
[Phillips 2012] Phillips, R.S.; Kalu, U.; Hay, S. Evidence of preorganization in quinonoid intermediate formation from L-Trp in H463F mutant Escherichia coli tryptophan indole-lyase from effects of pressure and pH (2012), Biochemistry, 51, 6527-6533.
[Harris 2013] Harris, A.P.; Phillips, R.S. Benzimidazole analogs of (L)-tryptophan are substrates and inhibitors of tryptophan indole lyase from Escherichia coli (2013), FEBS J., 280, 1807-1817.
[Li 2013] Li, G.; Young, K.D. Indole production by the tryptophanase TnaA in Escherichia coli is determined by the amount of exogenous tryptophan (2013), Microbiology, 159, 402-410.
[Du 2012] Du, J.; Duan, J.J.; Zhang, Q.; Hou, J.; Bai, F.; Chen, N.; Bai, G. Enzymatic synthesis of L-tryptophan from D,L-2-amino-delta2-thiazoline-4-carboxylic acid and indole by Pseudomonas sp. TS1138 L-2-amino-delta2-thiazoline-4-carboxylic acid hydrolase, S-carbamyl-L-cysteine amidohydrolase, and Escherichia coli L-tryptophanase (2012), Prikl. Biokhim. Mikrobiol., 48, 183-190.
[Phillips 2018] Phillips, R.S.; Buisman, A.A.; Choi, S.; Hussaini, A.; Wood, Z.A. The crystal structure of Proteus vulgaris tryptophan indole-lyase complexed with oxindolyl-L-alanine implications for the reaction mechanism (2018), Acta Crystallogr. Sect. D, 74, 748-759 .
[Rety 2015] Rety, S.; Deschamps, P.; Leulliot, N. Structure of Escherichia coli tryptophanase purified from an alkaline-stressed bacterial culture (2015), Acta Crystallogr. Sect. F, 71, 1378-1383 .
[Kogan 2015] Kogan, A.; Raznov, L.; Gdalevsky, G.; Cohen-Luria, R.; Almog, O.; Parola, A.; Goldgur, Y. Structures of Escherichia coli tryptophanase in holo and semi-holo forms (2015), Acta Crystallogr. Sect. F, 71, 286-290 .
[Xu 2014] Xu, Y.; Zhang, Z.; Ali, M.M.; Sauder, J.; Deng, X.; Giang, K.; Aguirre, S.D.; Pelton, R.; Li, Y.; Filipe, C.D. Turning tryptophanase into odor-generating biosensors (2014), Angew. Chem. Int. Ed. Engl., 53, 2620-2622 .
[Do 2014] Do, Q.T.; Nguyen, G.T.; Celis, V.; Phillips, R.S. Inhibition of Escherichia coli tryptophan indole-lyase by tryptophan homologues (2014), Arch. Biochem. Biophys., 560, 20-26 .
[Phillips 2014] Phillips, R.S.; Demidkina, T.V.; Faleev, N.G. The role of substrate strain in the mechanism of the carbon-carbon lyases (2014), Bioorg. Chem., 57, 198-205 .
[Li 2015] Li, G.; Young, K.D. A new suite of tnaA mutants suggests that Escherichia coli tryptophanase is regulated by intracellular sequestration and by occlusion of its active site (2015), BMC Microbiol., 15, 14 .